Pathway figure: P53 inhibition by LPS
Paper: Enterobacteria impair host p53 tumor suppressor activity through mRNA destabilization. Marie-Stéphanie Aschtgen, et al. Oncogene. 2022;41(15):2173-2186. PMC8993692, F8
Candidate Homo sapiens genes, from OCR of the figure and alias matching: ZMAT3, TP53, TP63, TP73, NFKB1, IRF6, HDAC9, HDAC1, HDAC2, HDAC3, HDAC8, HDAC4, HDAC5, HDAC7, HDAC6, HDAC10, SIRT1, SIRT2, SIRT3, SIRT4, SIRT5, SIRT6, SIRT7, HDAC11, TLR4

Caption: Upon oncogenic or genotoxic stress (left panel), p53 is stabilized, and induces ZMAT3/Wig-1 expression. In turn, Wig-1 stabilizes TP53 mRNA, leading to a robust p53 accumulation, p53 activity and tumor suppression. Upon LPS signaling (right panel), activation of the canonical TLR4-NF-κB pathway inhibits ZMAT3 transcription via HDACs, preventing TP53 mRNA stabilization and ultimately impairing p53 tumor suppressive function. Additionally, p53 is unable to inhibit NF-κB, allowing a robust inflammatory response.
